ExuR regulon
Edwardsiella tarda EIB202, RegPrecise 3

Biological process: Galacturonate utilization
Effector: Galacturonate
Regulator family: GntR/Others
Regulator locus tag: ETAE_0434
Regulog: ExuR - Enterobacteriales
Regulator type: Transcription factor
Regulation mode: repressor
Size: 8 genes in 6 operons
Method: comparative genomics reconstruction; positions are relative to the first gene's start codon

Regulated operons:
Operon gntP
  Site: AAAGTGGTGTGATAACCGT at -93 (score 5.3)
  gntP (ETAE_1036): Fructuronate transporter GntP
Operon exuT
  Site: GAATCTGTATGACAAGTTA at -282 (score 5.2)
  exuT (ETAE_0435): Hexuronate transporter
Operon exuR
  Site: AAAGTGGTATAACAACTCG at -68 (score 5.8)
  exuR (ETAE_0434): D-galacturonate transcriptional repressor, GntR family
Operon uxaC-uxaB-uxaA
  Site: AAATTGGTGTGATAACTTC at -69 (score 6.1)
  uxaC (ETAE_0436): Uronate isomerase (EC 5.3.1.12)
  uxaB (ETAE_0437): Altronate oxidoreductase (EC 1.1.1.58)
  uxaA (ETAE_0438): Altronate hydrolase (EC 4.2.1.7)
Operon uxuB
  Site: CAAGTGGTCTAACACCTTT at -89 (score 4.7)
  uxuB (ETAE_2291): D-mannonate oxidoreductase (EC 1.1.1.57)
Operon uxuA
  Site: GATTTGGTATGACAGATTA at -101 (score 4.7)
  uxuA (ETAE_2289): Mannonate dehydratase (EC 4.2.1.8)
